xanthoangelol
Homo sapiens, Comparative Toxicogenomics Database, MeSH C068244

Xanthoangelol affects the expression of protein:
- BAX, BCL2 (PMID 27908776)

Xanthoangelol results in increased activity of protein:
- CASP3 (PMID 27908776)

Interactions in context:
- xanthoangelol results in increased cleavage of and results in increased activity of CASP3 protein (PMID 16079483)

Effects on cell and tissue processes:
- xanthoangelol results in increased apoptotic process, in K562 Cells (PMID 27908776)
- xanthoangelol results in increased cell death, in K562 Cells (PMID 27908776)
- xanthoangelol affects regulation of mitochondrial membrane potential, in K562 Cells (PMID 27908776)
